MNXR149200: maleylacetate reductase

Reaction: NAD(P) (MNXM137) + 5-chloro-3-oxoadipate (MNXM818363) = NAD(P)H (MNXM162231) + 2-chloromaleylacetic acid (MNXM34930)
Not balanced or not checked.
EC numbers: 1.3.1.32 (maleylacetate reductase)

The same reaction in each source database:
- MetaCyc CHLOROMALERED-RXN: 5-chloro-3-oxoadipate + NAD(P)+ <= 2-chloromaleylacetate + NAD(P)H + H+
- ModelSEED rxn42998: NAD-P-OR-NOP + 5-chloro-3-oxoadipate = H+ + 2-Chloromaleylacetate + NADH-P-OR-NOP
